enabled by CSC1 Scer
Organism: Saccharomyces cerevisiae S288C
Type: Gene Ontology causal activity model
Gene products: CSC1

Activities:
1. calcium-activated cation channel activity, enabled by CSC1 [PMID 24503647]
   part of: monoatomic cation transport [PMID 24503647]
2. activity of CSC1 [PMID 24503647]
   part of: calcium ion transmembrane transport [PMID 24503647]